MNXR193472: polynucleotide 5'-phosphatase

Reaction: a 5'-phospho-[polynucleotide] + H2O = a polynucleotide + phosphate
Mass and charge balanced.
EC numbers: 3.1.3.33 (polynucleotide 5'-phosphatase)

The same reaction in each source database:
- MetaCyc RXN-21861: a 5'-phospho-[polynucleotide] + H2O => a polynucleotide + phosphate
